Wasf1 (WASP family, member 1)
Mus musculus, PhosphoSitePlus regulatory sites

Protein type: Cytoskeletal; Motility/polarity/chemotaxis
UniProt: Q8R5H6

Modified sites with a known effect (3):
- S310 phosphorylation: LIENRPQsPAAGRTP | function: activity, inhibited | PMID 20403076
- S397 phosphorylation: APPLVQPsPPVARAA | function: activity, inhibited | PMID 20403076
- S441 phosphorylation: PPGIRPSsPVAVAAL | function: activity, inhibited | PMID 20403076
